L-arginine biosynthesis in Cupriavidus necator (strain ATCC 17699 / DSM 428 / KCTC 22496 / NCIMB 10442 / H16 / Stanier 337) (Ralstonia eutropha)

Class: Amino-acid biosynthesis

Sub-pathway: L-arginine from L-ornithine and carbamoyl phosphate
Step 3 of 3: Argininosuccinate lyase, gene argH (H16_A2925), UniProt Q0K7M0, EC 4.3.2.1
  2-(N(omega)-L-arginino)succinate = fumarate + L-arginine [RHEA:24020]
  Location: Cytoplasm
  Evidence for the pathway: by sequence model

Sub-pathway: N(2)-acetyl-L-ornithine from L-glutamate
Step 2 of 4: Acetylglutamate kinase, gene argB (H16_A0208), UniProt Q0KF61, EC 2.7.2.8
  N-acetyl-L-glutamate + ATP = N-acetyl-L-glutamyl 5-phosphate + ADP [RHEA:14629]
  Location: Cytoplasm
  Evidence for the pathway: by sequence model
